MNXR195832: R05363

Reaction: 6-Oxo-2-hydroxy-7-(4'-chlorophenyl)-3,8,8-trichloroocta-2E,4E,7E- trienoate + H2O = 2-Hydroxy-3-chloropenta-2,4-dienoate + 2-(4'-Chlorophenyl)-3,3-dichloropropenoate
Mass and charge balanced.
Compounds:
- 6-Oxo-2-hydroxy-7-(4'-chlorophenyl)-3,8,8-trichloroocta-2E,4E,7E- trienoate (MNXM1369029; seedM:cpd04049), C14H7Cl4O4, charge -1, SMILES O=C([O-])C(=O)C(Cl)=CCC(=O)C(C1=CC=C(Cl)C=C1)=C(Cl)Cl
- H2O (WATER; mnx:WATER), H2O, charge 0, SMILES [H]O[H]
- 2-Hydroxy-3-chloropenta-2,4-dienoate (MNXM1370859; seedM:cpd08208), C5H4ClO3, charge -1, SMILES C=CC(Cl)C(=O)C(=O)[O-]
- 2-(4'-Chlorophenyl)-3,3-dichloropropenoate (MNXM4963; keggC:C06646), C9H5Cl3O2, charge 0, SMILES O=C(O)C(C1=CC=C(Cl)C=C1)=C(Cl)Cl
EC numbers: 3.7.1.-

The same reaction in each source database:
- ModelSEED rxn06905 (R05363): H2O + 6-Oxo-2-hydroxy-7-(4'-chlorophenyl)-3,8,8-trichloroocta-2E,4E,7E- trienoate = H+ + 2-(4'-Chlorophenyl)-3,3-dichloropropenoate + 2-Hydroxy-3-chloropenta-2,4-dienoate
